Candidate Homo sapiens genes, from OCR of the figure and alias matching: MMP9, MSC, BAK1

Caption: MSCs and MSC-exosomes may promote migration, antiapoptosis, and autophagy of polyploid NSCLC cells through the activated AMPK signaling pathway.
Paper: Mesenchymal Stem Cells and their Derived Exosomes Promote Malignant Phenotype of Polyploid Non-Small-Cell Lung Cancer Cells through AMPK Signaling Pathway. Lili Wang, et al. Anal Cell Pathol (Amst). 2022;2022:8708202. PMC9001126, F7
Pathway figure: Mesenchymal Stem Cells and their Derived Exosomes Promote Malignant Phenotype of Polyploid Non-Small-Cell Lung Cancer Cells through AMPK Signaling Pathway
